MNXR137691: RNA replication, Shewanella oneidensis

Reaction: 27 UTP (MNXM1101474) + 23 GTP (MNXM1103553) + 23 CTP (MNXM1103718) + 127 ATP (MNXM3) + 100 H2O (WATER) = 100 diphosphate (MNXM11) + RNA, Shewanella oneidensis MR-1 (MNXM12898) + 100 ADP (MNXM40333) + 100 phosphate (MNXM9)
Not balanced or not checked.
Compounds:
- UTP (MNXM1101474; chebi:46398), C9H11N2O15P3, charge -4, SMILES O=C1C=CN([C@@H]2O[C@H](COP(=O)([O-])OP(=O)([O-])OP(=O)([O-])[O-])[C@@H](O)[C@H]2O)C(=O)N1
- GTP (MNXM1103553; chebi:37565), C10H12N5O14P3, charge -4, SMILES NC1=NC2=C(N=CN2[C@@H]2O[C@H](COP(=O)([O-])OP(=O)([O-])OP(=O)([O-])[O-])[C@@H](O)[C@H]2O)C(=O)N1
- CTP (MNXM1103718; chebi:37563), C9H12N3O14P3, charge -4, SMILES NC1=NC(=O)N([C@@H]2O[C@H](COP(=O)([O-])OP(=O)([O-])OP(=O)([O-])[O-])[C@@H](O)[C@H]2O)C=C1
- ATP (MNXM3; chebi:30616), C10H12N5O13P3, charge -4, SMILES NC1=NC=NC2=C1N=CN2[C@@H]1O[C@H](COP(=O)([O-])OP(=O)([O-])OP(=O)([O-])[O-])[C@@H](O)[C@H]1O
- H2O (WATER; mnx:WATER), H2O, charge 0, SMILES [H]O[H]
- diphosphate (MNXM11; chebi:33019), HO7P2, charge -3, SMILES [H]OP(=O)([O-])OP(=O)([O-])[O-]
- RNA, Shewanella oneidensis MR-1 (MNXM12898; seedM:cpd17035)
- ADP (MNXM40333; chebi:456216), C10H12N5O10P2, charge -3, SMILES NC1=NC=NC2=C1N=CN2[C@@H]1O[C@H](COP(=O)([O-])OP(=O)([O-])[O-])[C@@H](O)[C@H]1O
- phosphate (MNXM9; chebi:43474), HO4P, charge -2, SMILES [H]OP(=O)([O-])[O-]

The same reaction in each source database:
- ModelSEED rxn13743 (RNA replication, Shewanella oneidensis; RNASYN_Son): 100 H2O + 127 ATP + 23 GTP + 23 CTP + 27 UTP = 100 ADP + 100 Phosphate + 100 PPi + 200 H+ + RNA, Shewanella oneidensis MR-1
